A KEGG ortholog group

Diseases
- Cytochrome c oxidase (COX) deficiency (H01368)

Functional classification
- KEGG Orthology (KO) > Brite Hierarchies > Protein families: genetic information processing > Mitochondrial biogenesis
- Mitochondrial biogenesis > Mitochondrial quality control factors > Mitochondrial respiratory chain complex assembly factors > Complex-IV assembly factors

This ortholog is protein PET117.
KEGG ortholog K18188
Symbol: PET117

Genes in model organisms
- Homo sapiens (human): PET117
- Mus musculus (house mouse): Pet117
- Drosophila melanogaster (fruit fly): CG11562
- Saccharomyces cerevisiae (budding yeast): PET117
- Rattus norvegicus (rat): Pet117
- Danio rerio (zebrafish): pet117
- Schizosaccharomyces pombe (fission yeast): pet117

References
- McEwen JE et al. Sequence and chromosomal localization of two PET genes required for cytochrome c oxidase assembly in Saccharomyces cerevisiae. Curr Genet 23:9-14 (1993) PMID:8381337
